MNXR105420: Facilitated diffusion

Reaction: (R)-carnitine (MNXM1105737) [side 1] + O-malonyl-L-carnitine (MNXM1363764) [side 2] = (R)-carnitine (MNXM1105737) [side 2] + O-malonyl-L-carnitine (MNXM1363764) [side 1]
Mass and charge balanced. Transport between compartments.
Compounds:
- (R)-carnitine (MNXM1105737; chebi:16347), C7H15NO3, charge 0, SMILES C[N+](C)(C)C[C@H](O)CC(=O)[O-]
- O-malonyl-L-carnitine (MNXM1363764; chebi:85470), C10H17NO6, charge 0, SMILES C[N+](C)(C)C[C@@H](CC(=O)[O-])OC(=O)CC(=O)O

The same reaction in each source database:
- BiGG r1004 (Facilitated diffusion): L-Carnitine [endoplasmic reticulum] + Malonyl-Carnitin [cytosol] = L-Carnitine [cytosol] + Malonyl-Carnitin [endoplasmic reticulum]
- BiGG r1005 (Facilitated Diffusion): L-Carnitine [mitochondrion] + Malonyl-Carnitin [cytosol] = L-Carnitine [cytosol] + Malonyl-Carnitin [mitochondrion]
- BiGG r1006 (Facilitated diffusion): L-Carnitine [cytosol] + Malonyl-Carnitin [peroxisome] = L-Carnitine [peroxisome] + Malonyl-Carnitin [cytosol]
